Gene set: MESOPHYLL_CELL
Species: Arabidopsis thaliana
Database: PlantGSEA
Description: PO:0004006 mesophyll cell
Authors: TAIR workers
Collection: PO

Genes (18):
ACT2 ACT8 AHA10 ALMT9 AT2G22760 CDPK6 CPK6 HA1 HA11 HA2 ISI1 KCO1 MBD6 PIP5K4 RIC7 ROP2 SAG12 TMT1
